Membrane Lipid Metabolism in Blattabacterium cuenoti
Subsystem of González-Domenech2012_MetabolicNetwork_iCG238 (BioModels MODEL1110130000), a genome-scale metabolic model of Blattabacterium cuenoti. It holds 16 reactions and 15 genes.

- Acetyl-CoA_C23H34N7O17P3S + ATP_C10H12N5O13P3 + Bicarbonate_CHO3 -> ADP_C10H12N5O10P2 + H+_H + Malonyl-CoA_C24H33N7O19P3S + Phosphate_HO4P in the cytosol. acetyl-CoA carboxylase, reversible reaction (EC 6.4.1.2), encoded by BLBBGE_154 and BLBBGE_516 and BLBBGE_517 and BLBBGE_477.
- Acetoacetyl-ACP_C15H25N2O9PRS + 14 H+_H + 4 Malonyl-[acyl-carrier protein]_C14H22N2O10PRS + 10 Nicotinamide adenine dinucleotide phosphate - reduced_C21H26N7O17P3 -> 4 acyl carrier protein_C11H21N2O7PRS + 4 CO2_CO2 + Dodecanoyl-ACP (n-C12:0ACP)_C23H43N2O8PRS + 5 H2O_H2O + 10 Nicotinamide adenine dinucleotide phosphate_C21H25N7O17P3 in the cytosol. Fatty acid biosynthesis (n-C12:0), encoded by (BLBBGE_037) and (BLBBGE_079) and (BLBBGE_346) and (BLBBGE_057).
- acyl carrier protein_C11H21N2O7PRS + Acetyl-CoA_C23H34N7O17P3S -> Acetyl-ACP_C13H23N2O8PRS + Coenzyme A_C21H32N7O16P3S in the cytosol. Acetyl-CoA ACP transacylase (EC 2.3.1.38), encoded by BLBBGE_111.
- Acetyl-ACP_C13H23N2O8PRS + H+_H + Malonyl-[acyl-carrier protein]_C14H22N2O10PRS -> acyl carrier protein_C11H21N2O7PRS + Acetoacetyl-ACP_C15H25N2O9PRS + CO2_CO2 in the cytosol. beta-ketoacyl-ACP synthase (EC 2.3.1.41), encoded by BLBBGE_079.
- acyl carrier protein_C11H21N2O7PRS + Malonyl-CoA_C24H33N7O19P3S -> Coenzyme A_C21H32N7O16P3S + Malonyl-[acyl-carrier protein]_C14H22N2O10PRS in the cytosol. Malonyl-CoA-ACP transacylase (EC 2.3.1.39), encoded by BLBBGE_538.
- Acetoacetyl-ACP_C15H25N2O9PRS + 17 H+_H + 5 Malonyl-[acyl-carrier protein]_C14H22N2O10PRS + 12 Nicotinamide adenine dinucleotide phosphate - reduced_C21H26N7O17P3 -> 5 acyl carrier protein_C11H21N2O7PRS + 5 CO2_CO2 + 6 H2O_H2O + Myristoyl-ACP (n-C14:0ACP)_C25H47N2O8PRS + 12 Nicotinamide adenine dinucleotide phosphate_C21H25N7O17P3 in the cytosol. Fatty acid biosynthesis (n-C14:0), encoded by (BLBBGE_037) and (BLBBGE_079) and (BLBBGE_346) and (BLBBGE_057).
- Glycerol 3-phosphate_C3H7O6P + 0.14 cis-hexadec-9-enoyl-[acyl-carrier protein] (n-C16:1)_C27H49N2O8PRS + 0.04 Myristoyl-ACP (n-C14:0ACP)_C25H47N2O8PRS + cis-octadec-11-enoyl-[acyl-carrier protein] (n-C18:1)_C29H53N2O8PRS + 0.72 Palmitoyl-ACP (n-C16:0ACP)_C27H51N2O8PRS + 0.1 cis-tetradec-7-enoyl-[acyl-carrier protein] (n-C14:1)_C25H45N2O8PRS -> 2 acyl carrier protein_C11H21N2O7PRS + 0.02 phosphatidate (Blattabacterium Blattella germanica)_C1836H3398O400P50 in the cytosol. Phosphatidic acid synthase, encoded by (BLBBGE_508) and (BLBBGE_599).
- CTP_C9H12N3O14P3 + H+_H + 0.02 phosphatidate (Blattabacterium Blattella germanica)_C1836H3398O400P50 -> 0.02 CDPdiacylglycerol (Blattabacterium Blattella germanica)_C2286H3998N150O750P100 + Diphosphate_HO7P2 in the cytosol. CDP-Diacylglycerol synthetase (EC 2.7.7.41), encoded by BLBBGE_224.
- 0.02 CDPdiacylglycerol (Blattabacterium Blattella germanica)_C2286H3998N150O750P100 + L-Serine_C3H7NO3 -> CMP_C9H12N3O8P + H+_H + 0.02 phosphatidylserine (Blattabacterium Blattella germanica)_C1986H3698N50O500P50 in the cytosol. Phosphatidylserine syntase (EC 2.7.8.8), encoded by BLBBGE_532.
- Acetoacetyl-ACP_C15H25N2O9PRS + 16 H+_H + 5 Malonyl-[acyl-carrier protein]_C14H22N2O10PRS + 11 Nicotinamide adenine dinucleotide phosphate - reduced_C21H26N7O17P3 -> 5 acyl carrier protein_C11H21N2O7PRS + 5 CO2_CO2 + 6 H2O_H2O + 11 Nicotinamide adenine dinucleotide phosphate_C21H25N7O17P3 + cis-tetradec-7-enoyl-[acyl-carrier protein] (n-C14:1)_C25H45N2O8PRS in the cytosol. Fatty acid biosynthesis (n-C14:1), encoded by (BLBBGE_037) and (BLBBGE_346) and (BLBBGE_057) and (BLBBGE_079) or (BLBBGE_111).
- Acetoacetyl-ACP_C15H25N2O9PRS + 20 H+_H + 6 Malonyl-[acyl-carrier protein]_C14H22N2O10PRS + 14 Nicotinamide adenine dinucleotide phosphate - reduced_C21H26N7O17P3 -> 6 acyl carrier protein_C11H21N2O7PRS + 6 CO2_CO2 + 7 H2O_H2O + 14 Nicotinamide adenine dinucleotide phosphate_C21H25N7O17P3 + Palmitoyl-ACP (n-C16:0ACP)_C27H51N2O8PRS in the cytosol. Fatty acid biosynthesis (n-C16:0), encoded by (BLBBGE_037) and (BLBBGE_079) and (BLBBGE_346) and (BLBBGE_057).
- Acetoacetyl-ACP_C15H25N2O9PRS + 19 H+_H + 6 Malonyl-[acyl-carrier protein]_C14H22N2O10PRS + 13 Nicotinamide adenine dinucleotide phosphate - reduced_C21H26N7O17P3 -> 6 acyl carrier protein_C11H21N2O7PRS + 6 CO2_CO2 + 7 H2O_H2O + cis-hexadec-9-enoyl-[acyl-carrier protein] (n-C16:1)_C27H49N2O8PRS + 13 Nicotinamide adenine dinucleotide phosphate_C21H25N7O17P3 in the cytosol. Fatty acid biosynthesis (n-C16:1), encoded by (BLBBGE_037) and (BLBBGE_079) or (BLBBGE_111) and (BLBBGE_057) and (BLBBGE_346).
- Acetoacetyl-ACP_C15H25N2O9PRS + 22 H+_H + 7 Malonyl-[acyl-carrier protein]_C14H22N2O10PRS + 15 Nicotinamide adenine dinucleotide phosphate - reduced_C21H26N7O17P3 -> 7 acyl carrier protein_C11H21N2O7PRS + 7 CO2_CO2 + 8 H2O_H2O + 15 Nicotinamide adenine dinucleotide phosphate_C21H25N7O17P3 + cis-octadec-11-enoyl-[acyl-carrier protein] (n-C18:1)_C29H53N2O8PRS in the cytosol. Fatty acid biosynthesis (n-C18:1), encoded by (BLBBGE_037) and (BLBBGE_079) or (BLBBGE_111) and (BLBBGE_057) and (BLBBGE_346).
- Acetyl-CoA_C23H34N7O17P3S + H+_H + Malonyl-[acyl-carrier protein]_C14H22N2O10PRS -> Acetoacetyl-ACP_C15H25N2O9PRS + CO2_CO2 + Coenzyme A_C21H32N7O16P3S in the cytosol. beta-ketoacyl-ACP synthase (2) (EC 2.3.1.180), encoded by BLBBGE_111.
- Dodecanoyl-ACP (n-C12:0ACP)_C23H43N2O8PRS + 2 H+_H + Malonyl-[acyl-carrier protein]_C14H22N2O10PRS + Nicotinamide adenine dinucleotide phosphate - reduced_C21H26N7O17P3 -> (R)-3-Hydroxytetradecanoyl-[acyl-carrier protein]_C25H47N2O9PRS + acyl carrier protein_C11H21N2O7PRS + CO2_CO2 + Nicotinamide adenine dinucleotide phosphate_C21H25N7O17P3 in the cytosol. _3-hydroxy-myristoyl-ACP synthesis, encoded by (BLBBGE_079) and (BLBBGE_057).
- H+_H + 0.02 phosphatidylserine (Blattabacterium Blattella germanica)_C1986H3698N50O500P50 -> CO2_CO2 + 0.02 Phosphatidylethanolamine (Blattabacterium Blattella germanica)_C1936H3748N50O400P50 in the cytosol. Phosphatidylserine decarboxylase (EC 4.1.1.65), encoded by BLBBGE_225.

Genes: BLBBGE_154, BLBBGE_516, BLBBGE_517, BLBBGE_477, BLBBGE_111, BLBBGE_037, BLBBGE_079, BLBBGE_346, BLBBGE_057, BLBBGE_224, BLBBGE_538, BLBBGE_508, BLBBGE_599, BLBBGE_225, BLBBGE_532